Organism: Arabidopsis thaliana (Mouse-ear cress)

Member: Bifunctional protein FolD 1, mitochondrial, gene FOLD1 (At2g38660), UniProt A2RVV7, EC 1.5.1.5, 3.5.4.9
  (6R)-5,10-methylene-5,6,7,8-tetrahydrofolate + NADP(+) = (6R)-5,10-methenyltetrahydrofolate + NADPH [RHEA:22812]
  (6R)-5,10-methenyltetrahydrofolate + H2O = (6R)-10-formyltetrahydrofolate + H(+) [RHEA:23700]
  Location: Mitochondrion
Member: Bifunctional protein FolD 2, gene FOLD2 (At3g12290), UniProt Q9LHH7, EC 1.5.1.5, 3.5.4.9
  (6R)-5,10-methylene-5,6,7,8-tetrahydrofolate + NADP(+) = (6R)-5,10-methenyltetrahydrofolate + NADPH [RHEA:22812]
  (6R)-5,10-methenyltetrahydrofolate + H2O = (6R)-10-formyltetrahydrofolate + H(+) [RHEA:23700]
Member: Bifunctional protein FolD 3, chloroplastic, gene FOLD3 (At4g00600), UniProt O65269, EC 1.5.1.5, 3.5.4.9
  (6R)-5,10-methylene-5,6,7,8-tetrahydrofolate + NADP(+) = (6R)-5,10-methenyltetrahydrofolate + NADPH [RHEA:22812]
  (6R)-5,10-methenyltetrahydrofolate + H2O = (6R)-10-formyltetrahydrofolate + H(+) [RHEA:23700]
  Location: Plastid, chloroplast
Member: Bifunctional protein FolD 4, chloroplastic, gene FOLD4 (At4g00620), UniProt O65271, EC 1.5.1.5, 3.5.4.9
  (6R)-5,10-methylene-5,6,7,8-tetrahydrofolate + NADP(+) = (6R)-5,10-methenyltetrahydrofolate + NADPH [RHEA:22812]
  (6R)-5,10-methenyltetrahydrofolate + H2O = (6R)-10-formyltetrahydrofolate + H(+) [RHEA:23700]
  Location: Plastid, chloroplast
Member: Formiminotransferase cyclodeaminase-like protein, gene FTCD-L (At2g20830), UniProt Q9SKT4, EC 2.1.2.5
  (6S)-5-formyl-5,6,7,8-tetrahydrofolate + L-glutamate = N-formyl-L-glutamate + (6S)-5,6,7,8-tetrahydrofolate + H(+) [RHEA:23240]
  5-formimidoyltetrahydrofolate + L-glutamate = N-formimidoyl-L-glutamate + (6S)-5,6,7,8-tetrahydrofolate [RHEA:15097]
  Location: Golgi apparatus, trans-Golgi network
  Evidence for the pathway: by similarity
Member: Methylenetetrahydrofolate reductase (NADH) 1, gene MTHFR1 (At3g59970), UniProt Q9SE60, EC 1.5.1.54
  (6S)-5-methyl-5,6,7,8-tetrahydrofolate + NAD(+) = (6R)-5,10-methylene-5,6,7,8-tetrahydrofolate + NADH + H(+) [RHEA:19821] PMID:10593891
  Cofactors: FAD
  Regulation: Plant MTHFRs strongly prefer NADH over NADPH. Not inhibited by methionine or S-adenosylmethionine.
Member: Methylenetetrahydrofolate reductase (NADH) 2, gene MTHFR2 (At2g44160), UniProt O80585, EC 1.5.1.54
  (6S)-5-methyl-5,6,7,8-tetrahydrofolate + NAD(+) = (6R)-5,10-methylene-5,6,7,8-tetrahydrofolate + NADH + H(+) [RHEA:19821] PMID:10593891
  Cofactors: FAD
  Regulation: Plant MTHFRs strongly prefer NADH over NADPH. Not inhibited by methionine or S-adenosylmethionine.
  Function: The probable reversibility of the MTHFR reaction in plants suggests that they can metabolize the methyl group of 5,10-methylenetetrahydrofolate to serine, sugars and starch.
Member: Serine hydroxymethyltransferase 1, mitochondrial, gene SHM1 (At4g37930), UniProt Q9SZJ5, EC 2.1.2.1
  (6R)-5,10-methylene-5,6,7,8-tetrahydrofolate + glycine + H2O = (6S)-5,6,7,8-tetrahydrofolate + L-serine [RHEA:15481] PMID:21976482
  Cofactors: pyridoxal 5'-phosphate
  Location: Mitochondrion. Cytoplasm
  Evidence for the pathway: curator inference
Member: Serine hydroxymethyltransferase 2, mitochondrial, gene SHM2 (At5g26780), UniProt Q94C74, EC 2.1.2.1
  (6R)-5,10-methylene-5,6,7,8-tetrahydrofolate + glycine + H2O = (6S)-5,6,7,8-tetrahydrofolate + L-serine [RHEA:15481] PMID:31873125
  Cofactors: pyridoxal 5'-phosphate
  Regulation: Inhibited by the antifolate drugs methotrexate and pemetrexed.
  Location: Mitochondrion
  Function: Functions outside the photorespiratory pathway in catalyzing the interconversion of serine and glycine with the conversion of tetrahydrofolate (THF) into 5,10-methylene-THF.
  Evidence for the pathway: curator inference
Member: Serine hydroxymethyltransferase 3, chloroplastic, gene SHM3 (At4g32520), UniProt Q94JQ3, EC 2.1.2.1
  (6R)-5,10-methylene-5,6,7,8-tetrahydrofolate + glycine + H2O = (6S)-5,6,7,8-tetrahydrofolate + L-serine [RHEA:15481] PMID:20518745
  Cofactors: pyridoxal 5'-phosphate
  Regulation: Inhibited by 5-CH3-H4PteGlu1/5 and 5-HCO-H4PteGlu1/5 in vitro.
  Location: Plastid, chloroplast
  Evidence for the pathway: experimental (PMID:20518745)
Member: Serine hydroxymethyltransferase 4, gene SHM4 (At4g13930), UniProt O23254, EC 2.1.2.1
  (6R)-5,10-methylene-5,6,7,8-tetrahydrofolate + glycine + H2O = (6S)-5,6,7,8-tetrahydrofolate + L-serine [RHEA:15481] PMID:31873125
  Cofactors: pyridoxal 5'-phosphate
  Regulation: Inhibited by the antifolate drugs methotrexate and pemetrexed.
  Location: Cytoplasm
  Function: Catalyzes the interconversion of serine and glycine with the conversion of tetrahydrofolate (THF) into 5,10-methylene-THF.
  Evidence for the pathway: curator inference
Member: Serine hydroxymethyltransferase 5, gene SHM5 (At4g13890), UniProt Q9SVM4, EC 2.1.2.1
  (6R)-5,10-methylene-5,6,7,8-tetrahydrofolate + glycine + H2O = (6S)-5,6,7,8-tetrahydrofolate + L-serine [RHEA:15481]
  Cofactors: pyridoxal 5'-phosphate
  Location: Cytoplasm
  Function: Catalyzes the interconversion of serine and glycine.
Member: Serine hydroxymethyltransferase 6, gene SHM6 (At1g22020), UniProt Q9LM59, EC 2.1.2.1
  (6R)-5,10-methylene-5,6,7,8-tetrahydrofolate + glycine + H2O = (6S)-5,6,7,8-tetrahydrofolate + L-serine [RHEA:15481]
  Cofactors: pyridoxal 5'-phosphate
  Location: Cytoplasm
Member: Serine hydroxymethyltransferase 7, gene SHM7 (At1g36370), UniProt Q84WV0, EC 2.1.2.1
  (6R)-5,10-methylene-5,6,7,8-tetrahydrofolate + glycine + H2O = (6S)-5,6,7,8-tetrahydrofolate + L-serine [RHEA:15481]
  Cofactors: pyridoxal 5'-phosphate
  Location: Cytoplasm
  Function: Catalyzes the interconversion of serine and glycine.
Member: Formate--tetrahydrofolate ligase, gene THFS (At1g50480), UniProt Q9SPK5, EC 6.3.4.3
  (6S)-5,6,7,8-tetrahydrofolate + formate + ATP = (6R)-10-formyltetrahydrofolate + ADP + phosphate [RHEA:20221]

Pathway: tetrahydrofolate interconversion (one-carbon metabolism) in Arabidopsis thaliana (Mouse-ear cress).
